Pathway figure: Splicing factor mutations in hematologic malignancies
Paper: Splicing factor mutations in hematologic malignancies. Sisi Chen, et al. Blood. 2021 Aug 26;138(8):599-612. PMC8394908, F3
Candidate Homo sapiens genes, from OCR of the figure and alias matching: SRSF2, CDK9, UPF2, UPF1, ERF, MEPCE, EIF4A3, MAGOH, UPF3B

Caption: Effect of splicing factor mutations on biological processes beyond RNA splicing. (A) The positive transcription elongation factor complex, P-TEFb, composed of cyclin-dependent kinase 9 (CDK9) and cyclin T1, stimulates synthesis of RNA through phosphorylation of RNA polymerase II (Pol II). However, when bound to 7SK snRNA, HEXIM,1 LARP7, and MePCE (7SK snRNA methyl phosphate capping enzyme), P-TEFb is catalytically inactive and represses transcription by suppressing the release of paused polymerase II. The transition of P-TEFb from repressive to active complexes depends on multiple factors including SRSF2. Mutant SRSF2, however, loses its ability to extract P-TEFb from the 7SK complex due to increased RNA binding. This results in elevated R-loops (nascent RNA-DNA hybrids formed during transcription leaving the nontemplate DNA strand looping out) and subsequent replication stress and activation of the ataxia telangiectasia and Rad3-related protein (ATR)-Chk1 pathway. (B) Mutations at proline 95 residue in SRSF2 change its RNA-binding affinity from G-rich (GGWG) to C-rich (C/GCWG) motifs (W = A/U) inducing transcriptome-wide missplicing events. Several mRNA isoforms promoted by SRSF2 mutants harbor a PTC and are therefore potential targets of NMD. Moreover, SRSF2 mutants further enhance NMD by promoting recruitment of EJC factors (eIF4A3, MAGOH, and Y14) to mRNAs downstream of PTCs within the nucleus. This subsequently enhances the association of several NMD factors (UPF3B, UPF2, and UPF1) to mRNA within the cytoplasm, thereby enhancing mRNA decay.
